# N-Deacetylipecoside aglycone
KEGG compound C22882

Properties
Formula: C19H23NO6
Exact mass: 361.1525
Mol weight: 361.39

Reactions
Deacetylipecoside + H2O <=> N-Deacetylipecoside aglycone + D-Glucose (R13253, EC 3.2.1.220)

Cross-references
PubChem: 497620234
